Curated chemical-gene interactions, Comparative Toxicogenomics Database (part 9 of 27)
Organism: Mus musculus

- [the compound deficiency co-treated with Choline deficiency co-treated with Folic Acid deficiency] results in decreased methylation of FGF12 gene (PMID 20938992)
- [the compound deficiency co-treated with Choline deficiency co-treated with Folic Acid deficiency] results in increased expression of FGF12 mRNA (PMID 20938992)
- [Choline deficiency co-treated with Folic Acid deficiency co-treated with the compound deficiency] results in increased expression of FGF21 mRNA (PMID 29127188)
- [Choline deficiency co-treated with the compound deficiency] results in increased expression of FGF21 mRNA (PMID 20350562, 25178843)
- [Choline deficiency co-treated with the compound deficiency] results in increased expression of FGF21 protein (PMID 25178843)
- [the compound deficiency co-treated with Choline deficiency co-treated with 3,4,5,3',4'-pentachlorobiphenyl] results in decreased expression of FGF21 mRNA (PMID 28163111)
- [the compound deficiency co-treated with Choline deficiency co-treated with Folic Acid deficiency] results in increased expression of FGF21 mRNA (PMID 20938992)
- [the compound deficiency co-treated with Choline deficiency] results in decreased expression of FGF21 mRNA (PMID 28163111)
- the compound inhibits the reaction [[Choline deficiency co-treated with the compound deficiency] results in increased expression of FGF21 mRNA] (PMID 25178843)
- the compound inhibits the reaction [[Choline deficiency co-treated with the compound deficiency] results in increased expression of FGF21 protein] (PMID 25178843)
- NFE2L2 affects the reaction [[Choline deficiency co-treated with the compound deficiency] results in increased expression of FGF21 mRNA] (PMID 20350562)
- [the compound deficiency co-treated with Choline deficiency co-treated with Folic Acid deficiency] results in increased methylation of FGF4 gene (PMID 20938992)
- [the compound deficiency co-treated with Choline deficiency co-treated with Folic Acid deficiency] results in increased methylation of FGFR1 gene (PMID 20938992)
- [the compound deficiency co-treated with Choline deficiency co-treated with Folic Acid deficiency] results in decreased expression of FGL1 mRNA (PMID 20938992)
- [the compound deficiency co-treated with Choline deficiency co-treated with Folic Acid deficiency] results in increased methylation of FHDC1 gene (PMID 20938992)
- [the compound deficiency co-treated with Choline deficiency co-treated with Folic Acid deficiency] results in decreased methylation of FHIP2A gene (PMID 20938992)
- [the compound deficiency co-treated with Choline deficiency co-treated with Folic Acid deficiency] results in increased expression of FHL2 mRNA (PMID 20938992)
- [the compound deficiency co-treated with Choline deficiency co-treated with Folic Acid deficiency] results in increased expression of FIGNL1 mRNA (PMID 20938992)
- [the compound deficiency co-treated with Choline deficiency co-treated with Folic Acid deficiency] results in increased expression of FKBP1B mRNA (PMID 20938992)
- [the compound deficiency co-treated with Choline deficiency co-treated with Folic Acid deficiency] results in decreased methylation of FKBP3 gene (PMID 20938992)
- [the compound deficiency co-treated with Choline deficiency co-treated with Folic Acid deficiency] results in increased methylation of FKBP4 gene (PMID 20938992)
- [the compound deficiency co-treated with Choline deficiency co-treated with Folic Acid deficiency] results in decreased methylation of and results in increased expression of FLI1 (PMID 20938992)
- [the compound deficiency co-treated with Choline deficiency co-treated with Folic Acid deficiency] results in decreased methylation of FLI1 gene (PMID 20938992)
- [the compound deficiency co-treated with Choline deficiency co-treated with Folic Acid deficiency] results in increased expression of FLI1 mRNA (PMID 20938992)
- [the compound deficiency co-treated with Choline deficiency co-treated with Folic Acid deficiency] results in increased methylation of FLNB gene (PMID 20938992)
- [the compound deficiency co-treated with Choline deficiency co-treated with Folic Acid deficiency] results in increased expression of FLNC mRNA (PMID 20938992)
- [the compound deficiency co-treated with Choline deficiency co-treated with Folic Acid deficiency] results in decreased methylation of FLRT2 gene (PMID 20938992)
- [the compound deficiency co-treated with Choline deficiency co-treated with Folic Acid deficiency] results in increased methylation of FLT1 gene (PMID 20938992)
- [the compound deficiency co-treated with Choline deficiency co-treated with Folic Acid deficiency] results in increased expression of FLT3L mRNA (PMID 20938992)
- [the compound deficiency co-treated with Choline deficiency co-treated with Folic Acid deficiency] results in increased methylation of FMN2 gene (PMID 20938992)
- [the compound deficiency co-treated with Choline deficiency co-treated with Folic Acid deficiency] results in increased expression of FMO2 mRNA (PMID 20938992)
- [3,4,5,3',4'-pentachlorobiphenyl co-treated with the compound deficiency co-treated with Choline deficiency] results in increased expression of FMO3 mRNA (PMID 28973532)
- 3,4,5,3',4'-pentachlorobiphenyl promotes the reaction [[the compound deficiency co-treated with Choline deficiency] results in increased expression of FMO3 mRNA] (PMID 28163111)
- [the compound deficiency co-treated with Choline deficiency co-treated with aroclor 1260] results in increased expression of FMO3 mRNA (PMID 28163111)
- [the compound deficiency co-treated with Choline deficiency] results in increased expression of FMO3 mRNA (PMID 28163111)
- [the compound deficiency co-treated with Choline deficiency co-treated with Folic Acid deficiency] results in decreased methylation of FNBP1 gene (PMID 20938992)
- [the compound deficiency co-treated with Choline deficiency co-treated with Folic Acid deficiency] results in decreased methylation of and results in increased expression of FNDC3B (PMID 20938992)
- [the compound deficiency co-treated with Choline deficiency co-treated with Folic Acid deficiency] results in decreased methylation of FNDC3B gene (PMID 20938992)
- [the compound deficiency co-treated with Choline deficiency co-treated with Folic Acid deficiency] results in decreased methylation of and results in increased expression of FOS (PMID 20938992)
- [the compound deficiency co-treated with Choline deficiency co-treated with Folic Acid deficiency] results in decreased methylation of FOS gene (PMID 20938992)
- [the compound deficiency co-treated with Choline deficiency co-treated with Folic Acid deficiency] results in increased expression of FOS mRNA (PMID 20938992)
- [the compound deficiency co-treated with Choline deficiency co-treated with Folic Acid deficiency] results in increased methylation of FOSB gene (PMID 20938992)
- [the compound deficiency co-treated with Choline deficiency co-treated with Folic Acid deficiency] results in decreased methylation of and results in increased expression of FOSL1 (PMID 20938992)
- [the compound deficiency co-treated with Choline deficiency co-treated with Folic Acid deficiency] results in decreased methylation of FOSL1 gene (PMID 20938992)
- [the compound deficiency co-treated with Choline deficiency co-treated with Folic Acid deficiency] results in increased expression of FOSL1 mRNA (PMID 20938992)
- [the compound deficiency co-treated with Choline deficiency co-treated with Folic Acid deficiency] results in decreased methylation of FOXA1 gene (PMID 20938992)
- [the compound deficiency co-treated with Choline deficiency] results in decreased expression of FOXA1 mRNA (PMID 25712622)
- Quercetin inhibits the reaction [[the compound deficiency co-treated with Choline deficiency] results in decreased expression of FOXA1 mRNA] (PMID 25712622)
- [the compound deficiency co-treated with Choline deficiency co-treated with Folic Acid deficiency] results in increased methylation of FOXA2 gene (PMID 20938992)
- [the compound deficiency co-treated with Choline deficiency co-treated with Folic Acid deficiency] results in decreased methylation of FOXB1 gene (PMID 20938992)
- [the compound deficiency co-treated with Choline deficiency co-treated with Folic Acid deficiency] results in increased methylation of FOXC2 gene (PMID 20938992)
- [the compound deficiency co-treated with Choline deficiency co-treated with Folic Acid deficiency] results in decreased methylation of FOXD1 gene (PMID 20938992)
- [the compound deficiency co-treated with Choline deficiency co-treated with Folic Acid deficiency] results in decreased methylation of FOXD2 gene (PMID 20938992)
- [the compound deficiency co-treated with Choline deficiency co-treated with Folic Acid deficiency] results in increased methylation of FOXD4 gene (PMID 20938992)
- [the compound deficiency co-treated with Choline deficiency co-treated with Folic Acid deficiency] results in increased methylation of FOXE3 gene (PMID 20938992)
- [the compound deficiency co-treated with Choline deficiency co-treated with Folic Acid deficiency] results in increased expression of FOXJ1 mRNA (PMID 20938992)
- [the compound deficiency co-treated with Choline deficiency co-treated with Folic Acid deficiency] results in increased methylation of FOXL1 gene (PMID 20938992)
- [the compound deficiency co-treated with Choline deficiency co-treated with Folic Acid deficiency] results in increased expression of FOXM1 mRNA (PMID 20938992)
- [the compound deficiency co-treated with Choline deficiency co-treated with Folic Acid deficiency] results in decreased methylation of FOXO4 gene (PMID 20938992)
- [the compound deficiency co-treated with Choline deficiency co-treated with Folic Acid deficiency] results in decreased methylation of FOXO6 gene (PMID 20938992)
- [the compound deficiency co-treated with Choline deficiency co-treated with Folic Acid deficiency] results in decreased methylation of FOXP2 gene (PMID 20938992)
- [the compound deficiency co-treated with Choline deficiency co-treated with Folic Acid deficiency] results in decreased methylation of FOXP4 gene (PMID 20938992)
- [the compound deficiency co-treated with Choline deficiency co-treated with Folic Acid deficiency] results in increased methylation of FOXQ1 gene (PMID 20938992)
- [the compound deficiency co-treated with Choline deficiency co-treated with Folic Acid deficiency] results in decreased methylation of FOXS1 gene (PMID 20938992)
- [the compound deficiency co-treated with Choline deficiency co-treated with Folic Acid deficiency] results in increased methylation of FPGS gene (PMID 20938992)
- [the compound deficiency co-treated with Choline deficiency co-treated with Folic Acid deficiency] results in decreased methylation of FPGT gene (PMID 20938992)
- [the compound deficiency co-treated with Choline deficiency co-treated with Folic Acid deficiency] results in decreased methylation of and results in increased expression of FREQ (PMID 20938992)
- [the compound deficiency co-treated with Choline deficiency co-treated with Folic Acid deficiency] results in decreased methylation of FREQ gene (PMID 20938992)
- [the compound deficiency co-treated with Choline deficiency co-treated with Folic Acid deficiency] results in increased expression of FREQ mRNA (PMID 20938992)
- [the compound deficiency co-treated with Choline deficiency co-treated with Folic Acid deficiency] results in increased methylation of FRMD4A gene (PMID 20938992)
- [the compound deficiency co-treated with Choline deficiency co-treated with Folic Acid deficiency] results in increased methylation of FRS2 gene (PMID 20938992)
- [the compound deficiency co-treated with Choline deficiency co-treated with Folic Acid deficiency] results in increased expression of FRZB mRNA (PMID 20938992)
- [the compound deficiency co-treated with Choline deficiency co-treated with Folic Acid deficiency] results in increased expression of FSTL1 mRNA (PMID 20938992)
- [the compound deficiency co-treated with Choline deficiency co-treated with Folic Acid deficiency] results in decreased expression of FUBP1 mRNA (PMID 20938992)
- [the compound deficiency co-treated with Choline deficiency co-treated with Folic Acid deficiency] results in decreased methylation of FUBP3 gene (PMID 20938992)
- [the compound deficiency co-treated with Choline deficiency co-treated with Folic Acid deficiency] results in increased expression of FUCA2 mRNA (PMID 20938992)
- [the compound deficiency co-treated with Choline deficiency co-treated with Folic Acid deficiency] results in increased expression of FUS mRNA (PMID 20938992)
- [the compound deficiency co-treated with Choline deficiency co-treated with Folic Acid deficiency] results in increased expression of FUT4 mRNA (PMID 20938992)
- [the compound deficiency co-treated with Choline deficiency co-treated with Folic Acid deficiency] results in increased expression of FUT7 mRNA (PMID 20938992)
- [the compound deficiency co-treated with Choline deficiency co-treated with Folic Acid deficiency] results in decreased methylation of FUT8 gene (PMID 20938992)
- [the compound deficiency co-treated with Choline deficiency co-treated with Folic Acid deficiency] results in decreased methylation of FUZ gene (PMID 20938992)
- [the compound deficiency co-treated with Choline deficiency co-treated with Folic Acid deficiency] results in increased expression of FXYD3 mRNA (PMID 20938992)
- [the compound deficiency co-treated with Choline deficiency co-treated with Folic Acid deficiency] results in increased expression of FXYD5 mRNA (PMID 20938992)
- [the compound deficiency co-treated with Choline deficiency co-treated with Folic Acid deficiency] results in decreased methylation of and results in increased expression of FZD1 (PMID 20938992)
- [the compound deficiency co-treated with Choline deficiency co-treated with Folic Acid deficiency] results in decreased methylation of FZD1 gene (PMID 20938992)
- [the compound deficiency co-treated with Choline deficiency co-treated with Folic Acid deficiency] results in increased methylation of FZD7 gene (PMID 20938992)
- [the compound deficiency co-treated with Choline deficiency co-treated with Folic Acid deficiency] results in decreased methylation of FZD8 gene (PMID 20938992)
- [the compound deficiency co-treated with Choline deficiency co-treated with Folic Acid deficiency] results in decreased methylation of FZD9 gene (PMID 20938992)
- [the compound deficiency co-treated with Choline deficiency co-treated with Folic Acid deficiency] results in increased expression of FZD9 mRNA (PMID 20938992)
- [the compound deficiency co-treated with Choline deficiency co-treated with 3,4,5,3',4'-pentachlorobiphenyl] results in decreased expression of G6PC1 mRNA (PMID 28163111)
- [the compound deficiency co-treated with Choline deficiency co-treated with aroclor 1260] results in decreased expression of G6PC1 mRNA (PMID 28163111)
- [the compound deficiency co-treated with Choline deficiency co-treated with Folic Acid deficiency] results in decreased expression of G6PC1 mRNA (PMID 20938992)
- [the compound deficiency co-treated with Choline deficiency co-treated with Folic Acid deficiency] results in increased expression of GAB3 mRNA (PMID 20938992)
- [the compound deficiency co-treated with Choline deficiency co-treated with Folic Acid deficiency] results in decreased expression of GABBR2 mRNA (PMID 20938992)
- [the compound deficiency co-treated with Choline deficiency co-treated with Folic Acid deficiency] results in decreased methylation of and results in increased expression of GABBR2 (PMID 20938992)
- [the compound deficiency co-treated with Choline deficiency co-treated with Folic Acid deficiency] results in decreased methylation of GABBR2 gene (PMID 20938992)
- [the compound deficiency co-treated with Choline deficiency co-treated with Folic Acid deficiency] results in decreased expression of GABPB1 mRNA (PMID 20938992)
- [the compound deficiency co-treated with Choline deficiency co-treated with Folic Acid deficiency] results in decreased methylation of GABPB2 gene (PMID 20938992)
- [the compound deficiency co-treated with Choline deficiency co-treated with Folic Acid deficiency] results in increased expression of GABRB3 mRNA (PMID 20938992)
- [the compound deficiency co-treated with Choline deficiency co-treated with Folic Acid deficiency] results in increased methylation of GABRG3 gene (PMID 20938992)
- [the compound deficiency co-treated with Choline deficiency co-treated with Folic Acid deficiency] results in increased expression of GABRP mRNA (PMID 20938992)
- the compound promotes the reaction [MECP2 binds to GAD1 promoter] (PMID 16113080)
- Valproic Acid inhibits the reaction [the compound results in decreased expression of GAD1 protein] (PMID 20442623)
- [the compound deficiency co-treated with Choline deficiency co-treated with Folic Acid deficiency] results in increased expression of GADD45A mRNA (PMID 20938992)
- [Choline deficiency co-treated with Folic Acid deficiency co-treated with the compound deficiency] results in increased expression of GADD45B mRNA (PMID 29127188)
- [the compound co-treated with Choline co-treated with Folic Acid co-treated with Betaine co-treated with Vitamin B 12 co-treated with Zinc co-treated with Phenobarbital] results in increased expression of GADD45B mRNA (PMID 33549593)
- [the compound deficiency co-treated with Choline deficiency co-treated with Folic Acid deficiency] results in decreased methylation of and results in increased expression of GADD45B (PMID 20938992)
- [the compound deficiency co-treated with Choline deficiency co-treated with Folic Acid deficiency] results in decreased methylation of GADD45B gene (PMID 20938992)
- [the compound deficiency co-treated with Choline deficiency co-treated with Folic Acid deficiency] results in increased expression of GADD45B mRNA (PMID 20938992)
- [the compound co-treated with Choline co-treated with Folic Acid co-treated with Betaine co-treated with Vitamin B 12 co-treated with Zinc] results in decreased expression of GADD45G mRNA (PMID 33549593)
- [the compound deficiency co-treated with Choline deficiency co-treated with Folic Acid deficiency] results in increased methylation of GADD45G gene (PMID 20938992)
- [the compound deficiency co-treated with Choline deficiency co-treated with Folic Acid deficiency] results in decreased methylation of GAK gene (PMID 20938992)
- [the compound deficiency co-treated with Choline deficiency co-treated with Folic Acid deficiency] results in increased expression of GAL3ST2 mRNA (PMID 20938992)
- [the compound deficiency co-treated with Choline deficiency co-treated with Folic Acid deficiency] results in decreased methylation of GALC gene (PMID 20938992)
- [the compound deficiency co-treated with Choline deficiency co-treated with Folic Acid deficiency] results in decreased expression of GALM mRNA (PMID 20938992)
- [the compound deficiency co-treated with Choline deficiency co-treated with Folic Acid deficiency] results in increased expression of GALNT12 mRNA (PMID 20938992)
- [the compound deficiency co-treated with Choline deficiency co-treated with Folic Acid deficiency] results in increased expression of GALNT15 mRNA (PMID 20938992)
- [the compound deficiency co-treated with Choline deficiency co-treated with Folic Acid deficiency] results in increased methylation of GALNT17 gene (PMID 20938992)
- [the compound deficiency co-treated with Choline deficiency co-treated with Folic Acid deficiency] results in increased expression of GALNT3 mRNA (PMID 20938992)
- [the compound deficiency co-treated with Choline deficiency co-treated with Folic Acid deficiency] results in increased expression of GALNT6 mRNA (PMID 20938992)
- [the compound deficiency co-treated with Choline deficiency co-treated with Folic Acid deficiency] results in increased methylation of GALNT7 gene (PMID 20938992)
- [the compound deficiency co-treated with Choline deficiency co-treated with Folic Acid deficiency] results in increased expression of GALNT9 mRNA (PMID 20938992)
- [the compound deficiency co-treated with Choline deficiency co-treated with Folic Acid deficiency] results in decreased expression of GANAB mRNA (PMID 20938992)
- [the compound deficiency co-treated with Choline deficiency co-treated with Folic Acid deficiency] results in increased expression of GAPDHS mRNA (PMID 20938992)
- [the compound deficiency co-treated with Choline deficiency co-treated with Folic Acid deficiency] results in decreased methylation of and results in increased expression of GAS2L1 (PMID 20938992)
- [the compound deficiency co-treated with Choline deficiency co-treated with Folic Acid deficiency] results in decreased methylation of GAS2L1 gene (PMID 20938992)
- [the compound deficiency co-treated with Choline deficiency co-treated with Folic Acid deficiency] results in increased methylation of GAS6 gene (PMID 20938992)
- [the compound deficiency co-treated with Choline deficiency co-treated with Folic Acid deficiency] results in decreased expression of GAS7 mRNA (PMID 20938992)
- [the compound deficiency co-treated with Choline deficiency co-treated with Folic Acid deficiency] results in increased methylation of GAS7 gene (PMID 20938992)
- [the compound deficiency co-treated with Choline deficiency co-treated with Folic Acid deficiency] results in increased methylation of GATA2 gene (PMID 20938992)
- [the compound deficiency co-treated with Choline deficiency co-treated with Folic Acid deficiency] results in decreased methylation of GATA3 gene (PMID 20938992)
- [the compound deficiency co-treated with Choline deficiency co-treated with Folic Acid deficiency] results in decreased methylation of GATA6 gene (PMID 20938992)
- [the compound deficiency co-treated with Choline deficiency co-treated with Folic Acid deficiency] results in decreased methylation of GATAD2A gene (PMID 20938992)
- [the compound deficiency co-treated with Choline deficiency co-treated with Folic Acid deficiency] results in increased methylation of GBX2 gene (PMID 20938992)
- [Choline deficiency co-treated with Folic Acid deficiency co-treated with the compound deficiency] results in decreased expression of GCK mRNA (PMID 29127188)
- [the compound co-treated with Choline co-treated with Folic Acid co-treated with Betaine co-treated with Vitamin B 12 co-treated with Zinc] results in increased expression of GCK mRNA (PMID 33549593)
- [Choline deficiency co-treated with the compound deficiency] results in increased expression of GCLC mRNA (PMID 20350562)
- NFE2L2 affects the reaction [[Choline deficiency co-treated with the compound deficiency] results in increased expression of GCLC mRNA] (PMID 20350562)
- [the compound deficiency co-treated with Choline deficiency co-treated with Folic Acid deficiency] results in decreased expression of GCLM mRNA (PMID 20938992)
- [the compound deficiency co-treated with Choline deficiency co-treated with Folic Acid deficiency] results in decreased methylation of GCN1 gene (PMID 20938992)
- [the compound deficiency co-treated with Choline deficiency co-treated with Folic Acid deficiency] results in increased expression of GCNT1 mRNA (PMID 20938992)
- [the compound deficiency co-treated with Choline deficiency co-treated with Folic Acid deficiency] results in decreased methylation of GDAP1 gene (PMID 20938992)
- [the compound deficiency co-treated with Choline deficiency co-treated with Folic Acid deficiency] results in increased expression of GDF10 mRNA (PMID 20938992)
- [the compound deficiency co-treated with Choline deficiency co-treated with Folic Acid deficiency] results in increased expression of GDPD1 mRNA (PMID 20938992)
- [the compound deficiency co-treated with Choline deficiency co-treated with Folic Acid deficiency] results in increased expression of GDPD5 mRNA (PMID 20938992)
- [the compound deficiency co-treated with Choline deficiency co-treated with Folic Acid deficiency] results in increased expression of GEM mRNA (PMID 20938992)
- [the compound deficiency co-treated with Choline deficiency co-treated with Folic Acid deficiency] results in increased expression of GET1 mRNA (PMID 20938992)
- [the compound deficiency co-treated with Choline deficiency co-treated with Folic Acid deficiency] results in increased methylation of GFAP gene (PMID 20938992)
- [the compound deficiency co-treated with Choline deficiency co-treated with Folic Acid deficiency] results in increased methylation of GFER gene (PMID 20938992)
- [the compound deficiency co-treated with Choline deficiency co-treated with Folic Acid deficiency] results in increased methylation of GFI1 gene (PMID 20938992)
- [the compound deficiency co-treated with Choline deficiency co-treated with Folic Acid deficiency] results in increased methylation of GFM1 gene (PMID 20938992)
- [the compound deficiency co-treated with Choline deficiency co-treated with Folic Acid deficiency] results in increased methylation of GFOD1 gene (PMID 20938992)
- [the compound deficiency co-treated with Choline deficiency co-treated with Folic Acid deficiency] results in decreased methylation of GFOD2 gene (PMID 20938992)
- [the compound deficiency co-treated with Choline deficiency co-treated with Folic Acid deficiency] results in decreased methylation of GFRA4 gene (PMID 20938992)
- [the compound deficiency co-treated with Choline deficiency co-treated with Folic Acid deficiency] results in decreased methylation of GFUS gene (PMID 20938992)
- [the compound deficiency co-treated with Choline deficiency co-treated with Folic Acid deficiency] results in decreased expression of GGCX mRNA (PMID 20938992)
- [the compound deficiency co-treated with Choline deficiency co-treated with Folic Acid deficiency] results in increased methylation of GGH gene (PMID 20938992)
- [the compound deficiency co-treated with Choline deficiency co-treated with Folic Acid deficiency] results in increased methylation of GGN gene (PMID 20938992)
- [the compound deficiency co-treated with Choline deficiency co-treated with Folic Acid deficiency] results in increased expression of GGT7 mRNA (PMID 20938992)
- [the compound deficiency co-treated with Choline deficiency co-treated with Folic Acid deficiency] results in increased methylation of GHITM gene (PMID 20938992)
- [the compound deficiency co-treated with Choline deficiency co-treated with Folic Acid deficiency] results in decreased expression of GHR mRNA (PMID 20938992)
- [the compound deficiency co-treated with Choline deficiency co-treated with Folic Acid deficiency] results in decreased methylation of GINS2 gene (PMID 20938992)
- [the compound deficiency co-treated with Choline deficiency co-treated with Folic Acid deficiency] results in increased methylation of GIPC1 gene (PMID 20938992)
- [the compound deficiency co-treated with Choline deficiency co-treated with Folic Acid deficiency] results in increased expression of GIPC2 mRNA (PMID 20938992)
- [the compound deficiency co-treated with Choline deficiency co-treated with Folic Acid deficiency] results in increased expression of GJA1 mRNA (PMID 20938992)
- [the compound deficiency co-treated with Choline deficiency co-treated with Folic Acid deficiency] results in increased methylation of GJA3 gene (PMID 20938992)
- [the compound deficiency co-treated with Choline deficiency co-treated with Folic Acid deficiency] results in increased methylation of GJB1 gene (PMID 20938992)
- [the compound deficiency co-treated with Choline deficiency co-treated with Folic Acid deficiency] results in increased expression of GJC1 mRNA (PMID 20938992)
- [the compound deficiency co-treated with Choline deficiency co-treated with Folic Acid deficiency] results in decreased methylation of GK gene (PMID 20938992)
- [the compound deficiency co-treated with Choline deficiency co-treated with Folic Acid deficiency] results in decreased expression of GLB1 mRNA (PMID 20938992)
- [the compound deficiency co-treated with Choline deficiency co-treated with Folic Acid deficiency] results in increased expression of GLB1L mRNA (PMID 20938992)
- [the compound deficiency co-treated with Choline deficiency co-treated with Folic Acid deficiency] results in increased expression of GLCE mRNA (PMID 20938992)
- [the compound deficiency co-treated with Choline deficiency co-treated with Folic Acid deficiency] results in decreased expression of GLDC mRNA (PMID 20938992)
- [the compound deficiency co-treated with Choline deficiency co-treated with Folic Acid deficiency] results in increased expression of GLDN mRNA (PMID 20938992)
- [the compound deficiency co-treated with Choline deficiency co-treated with Folic Acid deficiency] results in increased methylation of GLG1 gene (PMID 20938992)
- [the compound deficiency co-treated with Choline deficiency co-treated with Folic Acid deficiency] results in increased expression of GLI3 mRNA (PMID 20938992)
- [the compound deficiency co-treated with Choline deficiency co-treated with Folic Acid deficiency] results in increased expression of GLIPR1 mRNA (PMID 20938992)
- [the compound deficiency co-treated with Choline deficiency co-treated with Folic Acid deficiency] results in increased expression of GLIPR2 mRNA (PMID 20938992)

Compound: Methionine (MeSH D008715)
